Curated chemical-gene interactions, Comparative Toxicogenomics Database (part 3 of 8)
Organism: Homo sapiens

- [the compound co-treated with Calcitriol] results in decreased expression of CKS1B mRNA (PMID 21592394)
- [the compound co-treated with Calcitriol] results in decreased expression of CKS2 mRNA (PMID 21592394)
- [the compound co-treated with Calcitriol] results in increased expression of CLCN1 mRNA (PMID 21592394)
- [the compound co-treated with Calcitriol] results in increased expression of CLDN12 mRNA (PMID 21592394)
- [the compound co-treated with Calcitriol] results in increased expression of CLDN8 mRNA (PMID 21592394)
- [the compound co-treated with Calcitriol] results in decreased expression of CLEC3B mRNA (PMID 21592394)
- [the compound co-treated with Calcitriol] results in increased expression of CLIP4 mRNA (PMID 21592394)
- [the compound co-treated with Calcitriol] results in increased expression of CLMN mRNA (PMID 21592394)
- [the compound co-treated with Calcitriol] results in decreased expression of CLSPN mRNA (PMID 21592394)
- [the compound co-treated with Calcitriol] results in decreased expression of CMSS1 mRNA (PMID 21592394)
- [the compound co-treated with Calcitriol] results in decreased expression of CNIH2 mRNA (PMID 21592394)
- [the compound co-treated with Calcitriol] results in increased expression of CNN2 mRNA (PMID 21592394)
- [the compound co-treated with Calcitriol] results in decreased expression of COLEC12 mRNA (PMID 21592394)
- [the compound co-treated with Calcitriol] results in increased expression of COPRS mRNA (PMID 21592394)
- [the compound co-treated with Calcitriol] results in decreased expression of COQ3 mRNA (PMID 21592394)
- [the compound co-treated with Calcitriol] results in increased expression of COX7B2 mRNA (PMID 21592394)
- [the compound co-treated with Calcitriol] results in decreased expression of CPAP mRNA (PMID 21592394)
- SRD5A1 promotes the reaction [the compound results in increased expression of CPD mRNA] (PMID 21688280)
- [the compound results in increased expression of CPD mRNA] which results in increased chemical synthesis of Nitric Oxide (PMID 21688280)
- [the compound co-treated with Calcitriol] results in increased expression of CPEB2 mRNA (PMID 21592394)
- [the compound co-treated with Calcitriol] results in increased expression of CPEB3 mRNA (PMID 21592394)
- [the compound co-treated with Calcitriol] results in increased expression of CREB3 mRNA (PMID 21592394)
- [the compound co-treated with Calcitriol] results in increased expression of CREB3L1 mRNA (PMID 21592394)
- [the compound co-treated with Calcitriol] results in increased expression of CRYAB mRNA (PMID 21592394)
- [the compound co-treated with Calcitriol] results in decreased expression of CSE1L mRNA (PMID 21592394)
- [the compound co-treated with Calcitriol] results in increased expression of CSF1 mRNA (PMID 21592394)
- [the compound co-treated with Calcitriol] results in increased expression of CSGALNACT1 mRNA (PMID 21592394)
- [the compound co-treated with Calcitriol] results in increased expression of CSRNP1 mRNA (PMID 21592394)
- [the compound co-treated with Calcitriol] results in increased expression of CTNNA2 mRNA (PMID 21592394)
- 2-(2-chloro-4-iodophenylamino)-N-cyclopropylmethoxy-3,4-difluorobenzamide inhibits the reaction [the compound results in decreased phosphorylation of CTNNB1 protein] (PMID 28163245)
- diphlorethohydroxycarmalol inhibits the reaction [the compound results in decreased expression of CTNNB1 protein] (PMID 39922549)
- Finasteride inhibits the reaction [the compound results in decreased expression of CTNNB1 protein] (PMID 39922549)
- Wortmannin inhibits the reaction [the compound results in decreased phosphorylation of CTNNB1 protein] (PMID 28163245)
- [the compound co-treated with Calcitriol] results in decreased expression of CTSV mRNA (PMID 21592394)
- [the compound co-treated with Calcitriol] results in decreased expression of CTU2 mRNA (PMID 21592394)
- [the compound co-treated with Calcitriol] results in increased expression of CXADR mRNA (PMID 21592394)
- [the compound co-treated with Calcitriol] results in increased expression of CXCL11 mRNA (PMID 21592394)
- [Lipopolysaccharides co-treated with the compound] results in increased secretion of CXCL8 protein (PMID 27239218)
- [the compound co-treated with Calcitriol] results in increased expression of CXCL8 mRNA (PMID 21592394)
- [the compound co-treated with Calcitriol] results in increased expression of CXCR4 mRNA (PMID 21592394)
- [the compound co-treated with Calcitriol] results in increased expression of CYB561D1 mRNA (PMID 21592394)
- [the compound co-treated with Calcitriol] results in increased expression of CYB561D2 mRNA (PMID 21592394)
- [FSHB protein co-treated with the compound] results in increased expression of CYP11A1 mRNA (PMID 18535249)
- [the compound co-treated with Calcitriol] results in increased expression of CYP11A1 mRNA (PMID 21592394)
- CYP11B2 protein polymorphism results in increased chemical synthesis of the compound (PMID 12783697)
- [CYP17A1 gene SNP affects the susceptibility to perfluorooctane sulfonic acid] which affects the abundance of the compound (PMID 34536543)
- CYP17A1 protein affects the abundance of the compound (PMID 21427057)
- [Atrazine results in increased activity of CYP19A1 protein] which results in increased abundance of the compound (PMID 20087668)
- [Colforsin results in increased activity of CYP19A1 protein] which results in increased abundance of the compound (PMID 20087668)
- CYP19A1 gene SNP affects the abundance of the compound (PMID 16949385)
- CYP19A1 protein affects the metabolism of the compound (PMID 11751016, 16030167, 16054388)
- [Finasteride co-treated with the compound] results in increased expression of CYP19A1 mRNA (PMID 23523586)
- Finasteride promotes the reaction [[tributyltin co-treated with the compound] results in increased expression of CYP19A1 mRNA] (PMID 23523586)
- [FSHB protein co-treated with the compound] results in increased expression of CYP19A1 mRNA (PMID 18535249)
- the compound inhibits the reaction [CYP19A1 protein affects the metabolism of Androstenedione] (PMID 12628686)
- TNF protein promotes the reaction [CYP19A1 protein affects the metabolism of the compound] (PMID 16030167)
- [tributyltin co-treated with the compound] results in increased expression of CYP19A1 mRNA (PMID 23523586)
- tributyltin inhibits the reaction [CYP19A1 protein affects the metabolism of the compound] (PMID 11751016)
- tributyltin promotes the reaction [[Finasteride co-treated with the compound] results in increased expression of CYP19A1 mRNA] (PMID 23523586)
- CYP1A1 protein results in increased hydroxylation of the compound (PMID 10975606)
- the compound inhibits the reaction [Tetrachlorodibenzodioxin results in increased activity of CYP1A1 protein] (PMID 10080920, 11281733, 18493746)
- the compound inhibits the reaction [Tetrachlorodibenzodioxin results in increased expression of CYP1A1 mRNA] (PMID 10080920)
- [the compound co-treated with Calcitriol] results in increased expression of CYP24A1 mRNA (PMID 21592394)
- [the compound co-treated with Calcitriol] results in increased expression of CYP2A6 mRNA (PMID 21592394)
- [the compound co-treated with Calcitriol] results in increased expression of CYP2A7 mRNA (PMID 21592394)
- CYP2B6 protein results in increased hydroxylation of the compound (PMID 19833192)
- CYP2B6 protein results in increased metabolism of the compound (PMID 12464242)
- [the compound co-treated with Calcitriol] results in increased expression of CYP2S1 mRNA (PMID 21592394)
- [the compound co-treated with Calcitriol] results in increased expression of CYP2U1 mRNA (PMID 21592394)
- alpha-naphthoflavone inhibits the reaction [CYP3A4 protein results in increased hydrolysis of the compound] (PMID 19299527)
- alpha-Tocopherol inhibits the reaction [CYP3A4 protein results in increased hydroxylation of the compound] (PMID 31102695)
- Amiodarone inhibits the reaction [CYP3A4 protein results in increased hydroxylation of the compound] (PMID 22652334)
- Azithromycin inhibits the reaction [CYP3A4 protein results in increased hydroxylation of the compound] (PMID 16416302)
- Carbofuran promotes the reaction [CYP3A4 protein affects the metabolism of the compound] (PMID 15560889)
- Clarithromycin inhibits the reaction [CYP3A4 protein results in increased hydroxylation of the compound] (PMID 16416302)
- CYP3A4 mRNA results in increased metabolism of the compound (PMID 29555536)
- [CYP3A4 mRNA results in increased metabolism of the compound] which results in increased chemical synthesis of 6 beta-hydroxytestosterone (PMID 29555536)
- CYP3A4 protein affects the hydroxylation of the compound (PMID 2271712)
- CYP3A4 protein affects the metabolism of the compound (PMID 12818727, 15548719, 15626586)
- [CYP3A4 protein co-treated with NADP] results in increased oxidation of the compound (PMID 30914192)
- [[CYP3A4 protein co-treated with NADP] results in increased oxidation of the compound] which results in increased chemical synthesis of 6 beta-hydroxytestosterone (PMID 30914192)
- CYP3A4 protein results in increased hydrolysis of the compound (PMID 11377097, 19299527)
- CYP3A4 protein results in increased hydroxylation of the compound (PMID 12433797, 15155549, 15383492)
- [CYP3A4 protein results in increased hydroxylation of the compound] which results in increased chemical synthesis of 6 beta-hydroxytestosterone (PMID 16595712, 28238727, 31102695)
- [CYP3A4 protein results in increased hydroxylation of the compound] which results in increased chemical synthesis of Hydroxytestosterones (PMID 28238727)
- CYP3A4 protein results in increased metabolism of the compound (PMID 12401345, 12569440, 17084830)
- [CYP3A4 protein results in increased metabolism of the compound] which results in increased chemical synthesis of 6 beta-hydroxytestosterone (PMID 17084830, 19135037, 32198085)
- CYP3A4 protein results in increased oxidation of the compound (PMID 21964418)
- deoxyelephantopin inhibits the reaction [CYP3A4 protein results in increased hydroxylation of the compound] (PMID 23876819)
- Diltiazem inhibits the reaction [CYP3A4 protein results in increased hydroxylation of the compound] (PMID 22652334)
- erdafitinib inhibits the reaction [CYP3A4 protein results in increased hydroxylation of the compound] (PMID 34189909)
- erdafitinib inhibits the reaction [[CYP3A4 protein results in increased hydroxylation of the compound] which results in increased chemical synthesis of 6 beta-hydroxytestosterone] (PMID 34189909)
- Erythromycin inhibits the reaction [CYP3A4 protein results in increased hydroxylation of the compound] (PMID 16416302)
- fipronil promotes the reaction [[CYP3A4 protein results in increased metabolism of the compound] which results in increased chemical synthesis of 6 beta-hydroxytestosterone] (PMID 17084830)
- Ketoconazole inhibits the reaction [CYP3A4 protein results in increased hydrolysis of the compound] (PMID 11377097)
- Ketoconazole inhibits the reaction [CYP3A4 protein results in increased hydroxylation of the compound] (PMID 20233841, 20863320, 23876819)
- Ketoconazole inhibits the reaction [[CYP3A4 protein results in increased hydroxylation of the compound] which results in increased chemical synthesis of 6 beta-hydroxytestosterone] (PMID 28238727)
- Ketoconazole inhibits the reaction [[CYP3A4 protein results in increased hydroxylation of the compound] which results in increased chemical synthesis of Hydroxytestosterones] (PMID 28238727)
- Ketoconazole inhibits the reaction [CYP3A4 protein results in increased metabolism of the compound] (PMID 12569440, 21915887, 23850985)
- [Ketoconazole results in decreased activity of CYP3A4 protein] which results in decreased metabolism of the compound (PMID 25343516)
- [Meclizine results in decreased activity of CYP3A4 protein] which results in decreased hydroxylation of the compound (PMID 26239802)
- Mifepristone inhibits the reaction [CYP3A4 protein results in increased hydroxylation of the compound] (PMID 22652334)
- NADP deficiency inhibits the reaction [erdafitinib inhibits the reaction [CYP3A4 protein results in increased hydroxylation of the compound]] (PMID 34189909)
- NADP deficiency inhibits the reaction [erdafitinib inhibits the reaction [[CYP3A4 protein results in increased hydroxylation of the compound] which results in increased chemical synthesis of 6 beta-hydroxytestosterone]] (PMID 34189909)
- notopterol inhibits the reaction [CYP3A4 protein results in increased metabolism of the compound] (PMID 32198085)
- notopterol inhibits the reaction [[CYP3A4 protein results in increased metabolism of the compound] which results in increased chemical synthesis of 6 beta-hydroxytestosterone] (PMID 32198085)
- obeticholic acid inhibits the reaction [CYP3A4 protein results in increased metabolism of the compound] (PMID 27939613)
- Oxygen deficiency inhibits the reaction [CYP3A4 protein results in increased hydroxylation of the compound] (PMID 19695866)
- perfluorooctane sulfonic acid inhibits the reaction [CYP3A4 protein results in increased oxidation of the compound] (PMID 21964418)
- plastochromanol 8 inhibits the reaction [CYP3A4 protein results in increased hydroxylation of the compound] (PMID 31102695)
- potassium ferricyanide inhibits the reaction [Diltiazem inhibits the reaction [CYP3A4 protein results in increased hydroxylation of the compound]] (PMID 22652334)
- potassium ferricyanide promotes the reaction [Diltiazem inhibits the reaction [CYP3A4 protein results in increased hydroxylation of the compound]] (PMID 22652334)
- Resveratrol inhibits the reaction [CYP3A4 protein results in increased metabolism of the compound] (PMID 12569440)
- [Rifampin results in increased expression of CYP3A4 protein] which results in increased hydroxylation of the compound (PMID 22524704)
- Roxithromycin inhibits the reaction [CYP3A4 protein results in increased hydroxylation of the compound] (PMID 16416302)
- Silybin inhibits the reaction [CYP3A4 protein results in increased hydroxylation of the compound] (PMID 15155549)
- Sulfaphenazole inhibits the reaction [CYP3A4 protein results in increased hydroxylation of the compound] (PMID 31102695)
- the compound inhibits the reaction [erdafitinib results in decreased activity of CYP3A4 protein] (PMID 34189909)
- the compound inhibits the reaction [Ethinyl Estradiol results in decreased activity of CYP3A4 protein] (PMID 11907170)
- tocotrienol, alpha inhibits the reaction [CYP3A4 protein results in increased hydroxylation of the compound] (PMID 31102695)
- tocotrienol, delta inhibits the reaction [CYP3A4 protein results in increased hydroxylation of the compound] (PMID 31102695)
- Tocotrienols inhibits the reaction [CYP3A4 protein results in increased hydroxylation of the compound] (PMID 31102695)
- Troleandomycin inhibits the reaction [CYP3A4 protein results in increased hydroxylation of the compound] (PMID 16416302, 20863320)
- Verapamil inhibits the reaction [CYP3A4 protein results in increased metabolism of the compound] (PMID 21915887)
- CYP3A43 protein affects the metabolism of the compound (PMID 15548719)
- alpha-Tocopherol inhibits the reaction [CYP3A5 protein results in increased hydroxylation of the compound] (PMID 31102695)
- CYP3A5 gene polymorphism affects the reaction [CYP3A5 gene results in increased hydroxylation of the compound] (PMID 31102695)
- CYP3A5 protein results in increased hydroxylation of the compound (PMID 15383492, 15499178, 15845858)
- [CYP3A5 protein results in increased hydroxylation of the compound] which results in increased chemical synthesis of 6 beta-hydroxytestosterone (PMID 31102695, 34189909)
- erdafitinib inhibits the reaction [CYP3A5 protein results in increased hydroxylation of the compound] (PMID 34189909)
- erdafitinib inhibits the reaction [[CYP3A5 protein results in increased hydroxylation of the compound] which results in increased chemical synthesis of 6 beta-hydroxytestosterone] (PMID 34189909)
- Ketoconazole inhibits the reaction [CYP3A5 protein results in increased hydroxylation of the compound] (PMID 31102695)
- Meclizine inhibits the reaction [CYP3A5 protein results in increased hydroxylation of the compound] (PMID 26239802)
- plastochromanol 8 inhibits the reaction [CYP3A5 protein results in increased hydroxylation of the compound] (PMID 31102695)
- Sulfaphenazole inhibits the reaction [CYP3A5 protein results in increased hydroxylation of the compound] (PMID 31102695)
- [the compound co-treated with Calcitriol] results in increased expression of CYP3A5 mRNA (PMID 21592394)
- the compound inhibits the reaction [erdafitinib results in decreased activity of CYP3A5 protein] (PMID 34189909)
- tocotrienol, alpha inhibits the reaction [CYP3A5 protein results in increased hydroxylation of the compound] (PMID 31102695)
- tocotrienol, delta inhibits the reaction [CYP3A5 protein results in increased hydroxylation of the compound] (PMID 31102695)
- Tocotrienols inhibits the reaction [CYP3A5 protein results in increased hydroxylation of the compound] (PMID 31102695)
- CYP3A7 protein results in increased hydroxylation of the compound (PMID 15845858)
- CYP46A1 protein results in increased hydroxylation of the compound (PMID 14640697)
- alpha-terpineol inhibits the reaction [the compound results in increased expression of CYP4F8 mRNA] (PMID 31393563)
- Flutamide inhibits the reaction [the compound results in increased expression of CYP4F8 mRNA] (PMID 31393563)
- gamma-terpinene inhibits the reaction [the compound results in increased expression of CYP4F8 mRNA] (PMID 31393563)
- lavender oil inhibits the reaction [the compound results in increased expression of CYP4F8 mRNA] (PMID 31393563)
- Limonene inhibits the reaction [the compound results in increased expression of CYP4F8 mRNA] (PMID 31393563)
- linalool inhibits the reaction [the compound results in increased expression of CYP4F8 mRNA] (PMID 31393563)
- linalyl acetate inhibits the reaction [the compound results in increased expression of CYP4F8 mRNA] (PMID 31393563)
- Tea Tree Oil inhibits the reaction [the compound results in increased expression of CYP4F8 mRNA] (PMID 31393563)
- terpinenol-4 inhibits the reaction [the compound results in increased expression of CYP4F8 mRNA] (PMID 31393563)
- [the compound co-treated with Calcitriol] results in increased expression of CYSTM1 mRNA (PMID 21592394)
- [the compound co-treated with Calcitriol] results in decreased expression of DAPK1 mRNA (PMID 21592394)
- [the compound co-treated with Calcitriol] results in increased expression of DAPK2 mRNA (PMID 21592394)
- [the compound co-treated with Calcitriol] results in decreased expression of DBF4 mRNA (PMID 21592394)
- [the compound co-treated with Calcitriol] results in decreased expression of DBF4B mRNA (PMID 21592394)
- [the compound co-treated with Calcitriol] results in decreased expression of DDB2 mRNA (PMID 21592394)
- [the compound co-treated with Calcitriol] results in decreased expression of DDIAS mRNA (PMID 21592394)
- [the compound co-treated with Calcitriol] results in decreased expression of DDX11 mRNA (PMID 21592394)
- [the compound co-treated with Calcitriol] results in decreased expression of DDX39A mRNA (PMID 21592394)
- [the compound co-treated with Calcitriol] results in decreased expression of DEK mRNA (PMID 21592394)
- [the compound co-treated with Calcitriol] results in increased expression of DENND1C mRNA (PMID 21592394)
- [the compound co-treated with Calcitriol] results in decreased expression of DEPDC1 mRNA (PMID 21592394)
- [the compound co-treated with Calcitriol] results in decreased expression of DEPDC1B mRNA (PMID 21592394)
- [the compound co-treated with Calcitriol] results in increased expression of DEPP1 mRNA (PMID 21592394)
- [the compound co-treated with Calcitriol] results in decreased expression of DFFB mRNA (PMID 21592394)
- [the compound co-treated with Calcitriol] results in increased expression of DGKA mRNA (PMID 21592394)
- [the compound co-treated with Calcitriol] results in decreased expression of DGKH mRNA (PMID 21592394)
- DHRS11 protein results in increased oxidation of the compound (PMID 30926317)
- [the compound co-treated with Calcitriol] results in decreased expression of DHRS2 mRNA (PMID 21592394)
- [the compound co-treated with Calcitriol] results in increased expression of DHRS3 mRNA (PMID 21592394)
- [the compound co-treated with Calcitriol] results in decreased expression of DIAPH3 mRNA (PMID 21592394)
- [the compound co-treated with Calcitriol] results in increased expression of DIS3L2 mRNA (PMID 21592394)
- [the compound co-treated with Calcitriol] results in increased expression of DISP1 mRNA (PMID 21592394)
- diphlorethohydroxycarmalol inhibits the reaction [the compound results in increased expression of DKK1 protein] (PMID 39922549)
- Finasteride inhibits the reaction [the compound results in increased expression of DKK1 protein] (PMID 39922549)
- [the compound co-treated with Calcitriol] results in decreased expression of DLGAP5 mRNA (PMID 21592394)
- [the compound co-treated with Calcitriol] results in decreased expression of DMBX1 mRNA (PMID 21592394)
- [the compound co-treated with Calcitriol] results in increased expression of DMGDH mRNA (PMID 21592394)
- [the compound co-treated with Calcitriol] results in decreased expression of DNA2 mRNA (PMID 21592394)
- [the compound co-treated with Calcitriol] results in increased expression of DNAJB14 mRNA (PMID 21592394)
- [the compound co-treated with Calcitriol] results in increased expression of DNAJB3 mRNA (PMID 21592394)
- [the compound co-treated with Calcitriol] results in increased expression of DNAJC3 mRNA (PMID 21592394)
- [the compound co-treated with Calcitriol] results in decreased expression of DNAJC9 mRNA (PMID 21592394)
- [the compound co-treated with Calcitriol] results in increased expression of DND1 mRNA (PMID 21592394)
- [the compound co-treated with Calcitriol] results in decreased expression of DNMT1 mRNA (PMID 21592394)
- [the compound co-treated with Calcitriol] results in decreased expression of DNMT3B mRNA (PMID 21592394)
- [the compound co-treated with Calcitriol] results in increased expression of DOCK8 mRNA (PMID 21592394)
- [the compound co-treated with Calcitriol] results in increased expression of DOK4 mRNA (PMID 21592394)
- [the compound co-treated with Calcitriol] results in decreased expression of DONSON mRNA (PMID 21592394)
- [the compound co-treated with Calcitriol] results in decreased expression of DPF1 mRNA (PMID 21592394)
- [the compound co-treated with Calcitriol] results in increased expression of DRC11 mRNA (PMID 21592394)
- [the compound co-treated with Calcitriol] results in decreased expression of DSC1 mRNA (PMID 21592394)
- [the compound co-treated with Calcitriol] results in decreased expression of DSC2 mRNA (PMID 21592394)
- [the compound co-treated with Calcitriol] results in decreased expression of DSCC1 mRNA (PMID 21592394)
- [the compound co-treated with Calcitriol] results in decreased expression of DSEL mRNA (PMID 21592394)
- [the compound co-treated with Calcitriol] results in decreased expression of DTL mRNA (PMID 21592394)
- [the compound co-treated with Calcitriol] results in decreased expression of DTYMK mRNA (PMID 21592394)
- [the compound co-treated with Calcitriol] results in increased expression of DUOX1 mRNA (PMID 21592394)
- [the compound co-treated with Calcitriol] results in increased expression of DUSP1 mRNA (PMID 21592394)
- [the compound co-treated with Calcitriol] results in increased expression of DUSP5 mRNA (PMID 21592394)
- [the compound co-treated with Calcitriol] results in decreased expression of DUSP7 mRNA (PMID 21592394)
- [the compound co-treated with Calcitriol] results in decreased expression of DUT mRNA (PMID 21592394)
- [the compound co-treated with Calcitriol] results in increased expression of DUX4L17 mRNA (PMID 21592394)
- [the compound co-treated with Calcitriol] results in increased expression of DUX4L9 mRNA (PMID 21592394)
- [the compound co-treated with Calcitriol] results in decreased expression of DYNC2I2 mRNA (PMID 21592394)
- [the compound co-treated with Calcitriol] results in increased expression of DYSF mRNA (PMID 21592394)
- Calcitriol promotes the reaction [the compound results in decreased expression of E2F1 mRNA] (PMID 21592394)
- [the compound co-treated with Calcitriol] results in decreased expression of E2F1 mRNA (PMID 21592394)
- the compound promotes the reaction [Calcitriol results in decreased expression of E2F1 mRNA] (PMID 21592394)
- [the compound co-treated with Calcitriol] results in decreased expression of E2F2 mRNA (PMID 21592394)
- [the compound co-treated with Calcitriol] results in decreased expression of E2F7 mRNA (PMID 21592394)
- [the compound co-treated with Calcitriol] results in decreased expression of E2F8 mRNA (PMID 21592394)
- Dutasteride promotes the reaction [the compound results in increased expression of EAF2 mRNA] (PMID 20564326)
- Finasteride promotes the reaction [the compound results in increased expression of EAF2 mRNA] (PMID 20564326)
- [the compound co-treated with Calcitriol] results in decreased expression of ECT2 mRNA (PMID 21592394)
- [the compound co-treated with Calcitriol] results in increased expression of EDN1 mRNA (PMID 21592394)
- [the compound co-treated with Calcitriol] results in increased expression of EFL1 mRNA (PMID 21592394)
- [the compound co-treated with Calcitriol] results in decreased expression of EFNB2 mRNA (PMID 21592394)
- [the compound co-treated with Calcitriol] results in increased expression of EGF mRNA (PMID 21592394)
- [the compound co-treated with Calcitriol] results in increased expression of EGFR mRNA (PMID 21592394)
- [the compound co-treated with Calcitriol] results in increased expression of EGLN2 mRNA (PMID 21592394)
- [the compound co-treated with Calcitriol] results in increased expression of EGR1 mRNA (PMID 21592394)
- [bicalutamide co-treated with the compound] results in decreased phosphorylation of EIF4EBP1 protein (PMID 21036700)
- Sirolimus affects the reaction [the compound results in increased phosphorylation of EIF4EBP1 protein] (PMID 21036700)
- [the compound co-treated with Calcitriol] results in increased expression of ELF1 mRNA (PMID 21592394)
- [the compound co-treated with Calcitriol] results in increased expression of ELF3 mRNA (PMID 21592394)
- [the compound co-treated with Calcitriol] results in increased expression of ELMO2 mRNA (PMID 21592394)
- [the compound co-treated with Calcitriol] results in decreased expression of EME1 mRNA (PMID 21592394)
- [the compound co-treated with Calcitriol] results in increased expression of EMP1 mRNA (PMID 21592394)
- [the compound co-treated with cinnamyl anthranilate] results in increased expression of ENPP2 protein (PMID 22952646)
- [the compound co-treated with Calcitriol] results in increased expression of ENTPD8 mRNA (PMID 21592394)
- [the compound co-treated with Calcitriol] results in increased expression of ENTREP1 mRNA (PMID 21592394)
- [the compound co-treated with Calcitriol] results in increased expression of EPB41L3 mRNA (PMID 21592394)
- [the compound co-treated with Calcitriol] results in increased expression of EPHA1 mRNA (PMID 21592394)
- [the compound co-treated with Calcitriol] results in increased expression of EPHB6 mRNA (PMID 21592394)
- [Dehydroepiandrosterone co-treated with the compound co-treated with GH1] results in decreased expression of EPO protein (PMID 15161484)
- [the compound co-treated with Calcitriol] results in increased expression of EPS8L1 mRNA (PMID 21592394)
- [the compound co-treated with Calcitriol] results in decreased expression of ERCC6L mRNA (PMID 21592394)
- [the compound co-treated with Calcitriol] results in increased expression of ERO1A mRNA (PMID 21592394)
- [the compound co-treated with Calcitriol] results in increased expression of ERRFI1 mRNA (PMID 21592394)
- [the compound co-treated with Calcitriol] results in decreased expression of ESCO2 mRNA (PMID 21592394)
- [the compound co-treated with Calcitriol] results in decreased expression of ESPL1 mRNA (PMID 21592394)
- Fulvestrant inhibits the reaction [the compound results in increased activity of ESR1 protein] (PMID 22562034)
- the compound binds to and results in increased activity of ESR1 protein (PMID 12676605, 29162470)
- [the compound co-treated with Estradiol co-treated with Corticosterone] promotes the reaction [ESR1 protein binds to TRAF6 protein] (PMID 29625166)
- Dinoprostone promotes the reaction [ESRRA protein promotes the reaction [the compound results in increased abundance of Estradiol]] (PMID 20351196)
- ESRRA protein promotes the reaction [the compound results in increased abundance of Estradiol] (PMID 20351196)
- [the compound co-treated with Calcitriol] results in increased expression of EVA1B mRNA (PMID 21592394)
- [the compound co-treated with Calcitriol] results in decreased expression of EVC mRNA (PMID 21592394)
- [the compound co-treated with Calcitriol] results in decreased expression of EXO1 mRNA (PMID 21592394)
- [the compound co-treated with Calcitriol] results in decreased expression of EXO5 mRNA (PMID 21592394)
- [the compound co-treated with Calcitriol] results in decreased expression of EXOSC2 mRNA (PMID 21592394)

Compound: Testosterone (MeSH D013739)
